Phosphoenolpyruvate
Mus musculus, Comparative Toxicogenomics Database, MeSH D010728

Interactions in context:
- [amyloid beta-protein (1-42) binds to MAPT protein] which results in decreased abundance of Phosphoenolpyruvate (PMID 39172838)
- PF-06840003 inhibits the reaction [[amyloid beta-protein (1-42) binds to MAPT protein] which results in decreased abundance of Phosphoenolpyruvate] (PMID 39172838)

Effects on cell and tissue processes:
- [1,3-butadiene affects glycolytic process] which results in increased abundance of Phosphoenolpyruvate, in Lung (PMID 34648870)
- [[amyloid beta-protein (1-42) binds to MAPT protein] which affects glycolytic process] which results in decreased abundance of Phosphoenolpyruvate, in Astrocytes, Cells, Cultured (PMID 39172838)
- [Kynurenine affects glycolytic process] which results in decreased abundance of Phosphoenolpyruvate, in Astrocytes, Cells, Cultured (PMID 39172838)
- [2-chloroethyl ethyl sulfide affects metabolic process] which results in increased abundance of Phosphoenolpyruvate, in Plasma (PMID 34534560)
- [Doxorubicin affects pyruvate metabolic process] which results in increased abundance of Phosphoenolpyruvate, in Heart (PMID 36100043)
